Possible Homo sapiens genes, matched automatically to the figure's text: PTEN, LYN, SYK, CSK, PTPN22

Caption: Antigen receptor signaling in naïve and anergic B cells. B cell antigen receptor (BCR) aggregation in naïve cells leads proximally to phosphorylation of CD79a and CD79b immunoreceptor tyrosine-based activation motif (ITAM) tyrosines. This phosphorylation allows recruitment of the Src-family kinase Lyn to the receptor where it binds through its SH2 domain and its activity is derepressed. Lyn mediates activation of the phosphoinositide 3-kinase (PI3-kinase) pathway via phosphorylation of CD19, and the PI(3,4,5)P3 product of this pathway sequesters BLNK, PLCγ, and BTK for function in signaling. Phosphorylation of both ITAM tyrosines leads to binding of SYK via its dual SH2 domains and to subsequent activation. Under conditions of chronic antigen stimulation (anergy), the ITAMs on CD79a are preferentially monophosphorylated, recruiting Lyn to the complex. Lyn, in its negative regulatory role, recruits the function of the inositol phosphatases, SHIP-1 and PTEN, as well as the tyrosine phosphatase, SHP-1. These regulatory phosphatases will then exert their inhibitory function on downstream effector molecules, abrogating stimulatory BCR signaling. Bias toward stimulation of inhibitory circuitry is reversed upon removal of the antigen receptor stimulus.
Paper: Putting on the Brakes: Regulatory Kinases and Phosphatases Maintaining B Cell Anergy. S. Elizabeth Franks, et al. Front Immunol. 2018;9:665. PMC5897502, Figure 1
Pathway figure: Antigen receptor signaling in naïve and anergic B cells
